# Mugineic acid biosynthesis, methionine => 3-epihydroxymugineic acid
KEGG module M00953
Class: Pathway modules > Biosynthesis of other secondary metabolites > Biosynthesis of phytochemical compounds

## Reaction steps
1) L-Methionine => S-Adenosyl-L-methionine. Orthophosphate + Diphosphate + S-Adenosyl-L-methionine <=> ATP + L-Methionine + H2O (R00177, EC 2.5.1.6); catalysed by S-adenosylmethionine synthetase (metK, MAT, K00789). Genes: human MAT2B, MAT1A, MAT2A; budding yeast SAM2, SAM1; Arabidopsis SAM1, MAT3, MTO3, SAM-2; E. coli metK.
2) S-Adenosyl-L-methionine => Nicotianamine. 3 S-Adenosyl-L-methionine <=> 3 5'-Methylthioadenosine + Nicotianamine (R00075, EC 2.5.1.43); catalysed by nicotianamine synthase (NAS, K05953). Genes: Arabidopsis NAS3, NAS4, NAS1, NAS2.
3) Nicotianamine => 3''-Deamino-3''-oxonicotianamine. Nicotianamine + 2-Oxoglutarate <=> 3''-Deamino-3''-oxonicotianamine + L-Glutamate (R07277, EC 2.6.1.80); catalysed by nicotianamine aminotransferase (NAAT, K14271).
4) 3''-Deamino-3''-oxonicotianamine => 2'-Deoxymugineic acid. 2'-Deoxymugineic acid + NAD+ <=> 3''-Deamino-3''-oxonicotianamine + NADH + H+ (R07141, EC 1.1.1.285); catalysed by 3''-deamino-3''-oxonicotianamine reductase (DMAS1, K22374). Genes: Arabidopsis AT1G59950, AT1G59960. Alternatively: 2'-Deoxymugineic acid + NADP+ <=> 3''-Deamino-3''-oxonicotianamine + NADPH + H+ (R07142, EC 1.1.1.285); catalysed by 3''-deamino-3''-oxonicotianamine reductase (DMAS1, K22374). Genes: Arabidopsis AT1G59950, AT1G59960.
5) 2'-Deoxymugineic acid => Mugineic acid. 2'-Deoxymugineic acid + 2-Oxoglutarate + Oxygen <=> Mugineic acid + Succinate + CO2 (R07185, EC 1.14.11.24); catalysed by 2'-deoxymugineic-acid 2'-dioxygenase / mugineic-acid 3-dioxygenase (IDS3_2, K18054).
6) Mugineic acid => 3-Epihydroxymugineic acid. Mugineic acid + 2-Oxoglutarate + Oxygen <=> 3-Epihydroxymugineic acid + Succinate + CO2 (R07186, EC 1.14.11.25); catalysed by 2'-deoxymugineic-acid 2'-dioxygenase / mugineic-acid 3-dioxygenase (IDS3_2, K18054).
7) From the product of step 4: 2'-Deoxymugineic acid => 3-Epihydroxy-2'-deoxymugineic acid. 2'-Deoxymugineic acid + 2-Oxoglutarate + Oxygen <=> 3-Epihydroxy-2'-deoxymugineic acid + Succinate + CO2 (R07187, EC 1.14.11.25); catalysed by 2'-deoxymugineic-acid 2'-dioxygenase / mugineic-acid 3-dioxygenase (IDS3_2, K18054).
8) 3-Epihydroxy-2'-deoxymugineic acid => 3-Epihydroxymugineic acid. 3-Epihydroxy-2'-deoxymugineic acid + 2-Oxoglutarate + Oxygen <=> 3-Epihydroxymugineic acid + Succinate + CO2 (R12826, EC 1.14.11.24); catalysed by 2'-deoxymugineic-acid 2'-dioxygenase / mugineic-acid 3-dioxygenase (IDS3_2, K18054).

## Required orthologs, block by block
1) S-adenosylmethionine synthetase (metK, MAT, K00789)
2) nicotianamine synthase (NAS, K05953)
3) nicotianamine aminotransferase (NAAT, K14271)
4) 3''-deamino-3''-oxonicotianamine reductase (DMAS1, K22374)
5) 2'-deoxymugineic-acid 2'-dioxygenase / mugineic-acid 3-dioxygenase (IDS3_2, K18054)

## Logical definition
K00789 K05953 K14271 K22374 K18054

## Pathways
* Biosynthesis of various plant secondary metabolites (map00999)
* Metabolic pathways (map01100)
* Biosynthesis of secondary metabolites (map01110)

## References
* Nakanishi H et al. Two dioxygenase genes, Ids3 and Ids2, from Hordeum vulgare are involved in the biosynthesis of mugineic acid family phytosiderophores. Plant Mol Biol 44:199-207 (2000) doi:10.1023/A:1006491521586
* Kobayashi T et al. Expression of iron-acquisition-related genes in iron-deficient rice is co-ordinately induced by partially conserved iron-deficiency-responsive elements. J Exp Bot 56:1305-16 (2005) doi:10.1093/jxb/eri131
